# L-Selenomethionine
KEGG compound C05335

Properties:
- Formula: C5H11NO2Se
- Exact mass: 196.9955
- Mol weight: 196.12

Reactions:
- L-Selenomethionine + H2O <=> Methaneselenol + Ammonia + 2-Oxobutanoate (R04770, EC 4.4.1.1, 4.4.1.11)
- ATP + L-Selenomethionine + H2O <=> Orthophosphate + Diphosphate + Se-Adenosylselenomethionine (R04771, EC 2.5.1.6)
- S-Adenosyl-L-methionine + L-Selenomethionine <=> S-Adenosyl-L-homocysteine + Se-Methylselenomethionine (R04772, EC 2.1.1.12)
- ATP + L-Selenomethionine + tRNA(Met) <=> AMP + Diphosphate + Selenomethionyl-tRNA(Met) (R04773, EC 6.1.1.10)
- L-Selenomethionine <=> Selenohomocysteine + Activated methyl group (R04774)
- L-Selenomethionine <=> Selenomethionine Se-oxide (R04775)
- Selenohomocysteine + 5-Methyltetrahydropteroyltri-L-glutamate <=> L-Selenomethionine + Tetrahydropteroyltri-L-glutamate (R09365, EC 2.1.1.13, 2.1.1.14)

Pathways:
- Selenocompound metabolism (map00450)
- Metabolic pathways (map01100)

Cross-references:
- CAS: 3211-76-5
- PubChem: 7713
- ChEBI: 30021
- PDB-CCD: MSE[PDBj]
- J-GLOBAL: J13.127J
